glycerol tripalmitate (cpd26606) in ModelSEED biochemistry

formula C51H98O6, charge 0, mass 806.0; SMILES CCCCCCCCCCCCCCCC(=O)OCC(COC(=O)CCCCCCCCCCCCCCC)OC(=O)CCCCCCCCCCCCCCC; InChIKey PVNIQBQSYATKKL-UHFFFAOYSA-N

Synonyms: 1,2,3-Propanetriol trihexadecanoate; 1,2,3-propanetriyl trihexadecanoate; 1,2,3-trihexadecanoylglycerol; Glycerin tripalmitate; Glyceryl trihexadecanoate; Glyceryl tripalmitate; Hexadecanoic acid, 1,2,3-propanetriyl ester; Palmitic acid triglycerin ester

MetaCyc CPD66-35; ChEBI 77393

Formed in:
- Palmitoyl-CoA + 1,2-dipalmitoylglycerol <=> CoA + glycerol tripalmitate (rxn36691, EC 2.3.1.20)
Consumed in:
- 3 H2O + glycerol tripalmitate => Glycerol + Palmitate (rxn31591)
- 1.466 Glycerol trioleate + 0.373 glycerol tripalmitate + 1.035 Glyceroltrilinolate + 0.157 Glyceroltrilinoleate + 0.034 Glyceroltripalmitoleate + 0.093 Glyceroltristearate <=> lipids (rxn31596)
- H2O + glycerol tripalmitate => H+ + Palmitate + 1,2-dipalmitoylglycerol (rxn37572, EC 3.1.1.3)
- H2O + glycerol tripalmitate => H+ + Palmitate + 2,3-dihexadecanoyl-sn-glycerol (rxn51216)
- H2O + glycerol tripalmitate <=> H+ + Palmitate + dihexadecanoylglycerol (rxn54593)